# (R,R)-butane-2,3-diol:NAD+ oxidoreductase
KEGG reaction R02946

## Equation
(R,R)-Butane-2,3-diol + NAD+ <=> (R)-Acetoin + NADH + H+

## Compounds
- NAD+ (C00003, C21H28N7O14P2)
- NADH (C00004, C21H29N7O14P2)
- H+ (C00080, H)
- (R)-Acetoin (C00810, C4H8O2)
- (R,R)-Butane-2,3-diol (C03044, C4H10O2)

## Substrate-product pairs
- NAD+ / NADH (RC00001)
- (R)-Acetoin / (R,R)-Butane-2,3-diol (RC00525)

## Pathways
- Butanoate metabolism (map00650)
- Biosynthesis of secondary metabolites (map01110)

## Enzymes
- (R,R)-butanediol dehydrogenase (EC 1.1.1.4)

## Orthologs
- (R,R)-butanediol dehydrogenase / meso-butanediol dehydrogenase / diacetyl reductase (BDH, butB, K00004): budding yeast BDH1, BDH2
- meso-butanediol dehydrogenase / (S,S)-butanediol dehydrogenase / diacetyl reductase (butA, budC, K03366)
- alcohol / (R,R)-butanediol / aldehyde dehydrogenase (adh, K28615)

## Cross-references
- RHEA: 24343
